ModE3 regulon
Ralstonia metallidurans CH34, RegPrecise 3

Biological process: Tungsten homeostasis
Effector: Tungsten
Regulator family: ModE
Regulator locus tag: Rmet_0896
Regulog: ModE3 - Ralstonia
Regulator type: Transcription factor
Regulation mode: repressor (activator)
Size: 6 genes in 2 operons
Method: comparative genomics reconstruction; positions are relative to the first gene's start codon

Regulated operons:
- tupB. Site: TTGTGTTTCCAAAAACATAA at -35 (score 5.6). Genes: tupB (Rmet_0895): Tungstate ABC-type transporter, substrate-binding protein.
- modE3-H16_A1021-H16_A1022-H16_A1023-H16_A1024. Site: TTATGTTTTTGGAAACACAA at -127 (score 5.6). Genes: modE3 (Rmet_0896): Molybdate-responsive transcriptional regulator ModE2; H16_A1021 (Rmet_0897): Putative transmembrane protein; H16_A1022 (Rmet_0898): Putative ABC-type transporter, permease protein; H16_A1023 (Rmet_0899): Putative heme-binding protein; H16_A1024 (Rmet_0900): Conserved hypothetical protein, DUF924.
